Overview of the Hedgehog pathway
Embryonic Signaling Pathways and Rhabdomyosarcoma: Contributions to Cancer Development and Opportunities for Therapeutic Targeting. Brian Belyea, et al. Sarcoma. 2012;2012:406239. PMC3350847, F3

Overview of the Hedgehog pathway. In the inactive state, Patched 1 (PTCH1) inhibits Smoothened (SMO) and Gli is targeted for degradation by the proteasome. In the active state, Hedgehog (HH) is translated, cleaved, and transported by Dispatched to the extracellular space. HH is able to bind to PTCH1, which prevents inhibition of SMO and allows it to accumulate at base of the primary cilium. Gli is then stabilized and translocates to the nucleus to activate transcription of target genes.
